MNXR107908: R03044

Reaction: H(+) + Pregnan-21-al + NADPH = Pregnan-21-ol + NADP(+)
Mass and charge balanced.
Compounds:
- H(+) (MNXM1; mnx:PROTON), H, charge 1, SMILES [H+]
- Pregnan-21-al (MNXM2418; keggC:C00891), C21H34O, charge 0, SMILES C[C@]12CCCC[C@H]1CC[C@@H]1[C@@H]2CC[C@]2(C)[C@@H](CC=O)CC[C@@H]12
- NADPH (MNXM738702; chebi:57783), C21H26N7O17P3, charge -4, SMILES NC(=O)C1=CN([C@@H]2O[C@H](COP(=O)([O-])OP(=O)([O-])OC[C@H]3O[C@@H](N4C=NC5=C4N=CN=C5N)[C@H](OP(=O)([O-])[O-])[C@@H]3O)[C@@H](O)[C@H]2O)C=CC1
- Pregnan-21-ol (MNXM2419; keggC:C00892), C21H36O, charge 0, SMILES C[C@]12CCCC[C@H]1CC[C@@H]1[C@@H]2CC[C@]2(C)[C@@H](CCO)CC[C@@H]12
- NADP(+) (MNXM5; chebi:58349), C21H25N7O17P3, charge -3, SMILES NC(=O)C1=CC=C[N+]([C@@H]2O[C@H](COP(=O)([O-])OP(=O)([O-])OC[C@H]3O[C@@H](N4C=NC5=C4N=CN=C5N)[C@H](OP(=O)([O-])[O-])[C@@H]3O)[C@@H](O)[C@H]2O)=C1
EC numbers: 1.1.1.151 (21-hydroxysteroid dehydrogenase (NADP(+)))

The same reaction in each source database:
- KEGG R03044: Pregnan-21-al + NADPH + H+ <=> Pregnan-21-ol + NADP+
- MetaCyc 1.1.1.151-RXN: pregnan-21-ol + NADP+ = pregnan-21-al + NADPH + H+
- Rhea 23712: pregnan-21-ol + NADP(+) = pregnan-21-al + NADPH + H(+)
- ModelSEED rxn02180 (R03044; 21-hydroxy steroid (nicotinamide adenine dinucleotide phosphate) dehydrogenase; 21-hydroxy steroid dehydrogenase; 21-hydroxy steroid dehydrogenase (nicotinamide adenine dinucleotide phosphate); 21-hydroxysteroid dehydrogenase (NADP); 21-hydroxysteroid dehydrogenase (NADP+); 21-hydroxysteroid:NADP+ 21-oxidoreductase; NADP-21-hydroxysteroid dehydrogenase): NADPH + H+ + Pregnan-21-al = NADP + Pregnan-21-ol
